CMP-3-deoxy-D-manno-octulosonate biosynthesis in Chlorobium phaeobacteroides (strain DSM 266 / SMG 266 / 2430)

Class: Nucleotide-sugar biosynthesis

Sub-pathway: CMP-3-deoxy-D-manno-octulosonate from 3-deoxy-D-manno-octulosonate and CTP
Step 1 of 1: 3-deoxy-manno-octulosonate cytidylyltransferase, gene kdsB (Cpha266_2079), UniProt A1BI64, EC 2.7.7.38
  3-deoxy-alpha-D-manno-oct-2-ulosonate + CTP = CMP-3-deoxy-beta-D-manno-octulosonate + diphosphate [RHEA:23448]
  Location: Cytoplasm
  Evidence for the pathway: by sequence model
